Organism: Bos taurus
Type: enzyme
General function: Coenzyme transport and metabolism
Specific function: S-adenosyl-L-homocysteine + H(2)O = L- homocysteine + adenosine

Reactions:
Se-Adenosylselenohomocysteine + Water => Selenohomocysteine + Adenosine
S-Adenosylhomocysteine + Water => Homocysteine + Adenosine

Associated metabolites:
Adenosine; Homocysteine; NAD; S-Adenosylhomocysteine

Pathways:
Amino-acid biosynthesis; L-homocysteine biosynthesis; L-homocysteine from S-adenosyl-L-homocysteine: step 1/1

Protein: Adenosylhomocysteinase (gene AHCYL2, UniProt A6QLP2, BMDBP00838)